MNXR198504: D-glucosamine 1-phosphate 1,6-phosphomutase

Reaction: alpha-D-glucosamine 6-phosphate (MNXM1104065) = alpha-D-glucosamine 1-phosphate (MNXM1364052)
Mass and charge balanced.
Compounds:
- alpha-D-glucosamine 6-phosphate (MNXM1104065; chebi:75989), C6H13NO8P, charge -1, SMILES [NH3+][C@@H]1[C@@H](O)[C@H](O)[C@@H](COP(=O)([O-])[O-])O[C@@H]1O
- alpha-D-glucosamine 1-phosphate (MNXM1364052; chebi:58516), C6H13NO8P, charge -1, SMILES [NH3+][C@H]1[C@@H](OP(=O)([O-])[O-])O[C@H](CO)[C@@H](O)[C@@H]1O
EC numbers: 5.4.2.10 (phosphoglucosamine mutase)

The same reaction in each source database:
- KEGG R02060 (D-glucosamine 1-phosphate 1,6-phosphomutase; D-glucosamine 1,6-phosphomutase): alpha-D-Glucosamine 1-phosphate <=> D-Glucosamine 6-phosphate
- MetaCyc 5.4.2.10-RXN: D-glucosamine 6-phosphate <=> alpha-D-glucosamine 1-phosphate
- Rhea 23424: alpha-D-glucosamine 1-phosphate = D-glucosamine 6-phosphate
- SABIO-RK 2077: D-Glucosamine 1-phosphate = D-Glucosamine 6-phosphate
- ModelSEED rxn01485 (D-Glucosamine 1-phosphate 1,6-phosphomutase; D-glucosamine 1,6-phosphomutase; Phosphoglucosamine mutase; R02060; alpha-D-glucosamine 1,6-phosphomutase; phosphoglucosamine mutase; phosphoglucosaminemutase): D-Glucosamine1-phosphate = D-Glucosamine phosphate
- ModelSEED rxn32446 (Phosphoglucosamine mutase; D-Glucosamine 1-phosphate 1,6-phosphomutase; D-glucosamine 1,6-phosphomutase; alpha-D-glucosamine 1,6-phosphomutase; phosphoglucosamine mutase; phosphoglucosaminemutase; rxn121_p): D-Glucosamine phosphate = D-Glucosamine1-phosphate
- ModelSEED rxn32450 (Phosphoglucosamine mutase; D-Glucosamine 1-phosphate 1,6-phosphomutase; D-glucosamine 1,6-phosphomutase; alpha-D-glucosamine 1,6-phosphomutase; phosphoglucosamine mutase; phosphoglucosaminemutase; rxn121_m): D-Glucosamine phosphate = D-Glucosamine1-phosphate
